Quercetin induces tyrosinase and stress response proteins in melanocytic cells
Quercetin as an Emerging Anti-Melanoma Agent: A Four-Focus Area Therapeutic Development Strategy. Zoey Harris, et al. Front Nutr. 2016;3:48. PMC5086580, Figure 1

Quercetin induces tyrosinase and stress response proteins in melanocytic cells. Expression of tyrosinase in melanocytic cells is induced through the α-MSH pathway. Quercetin induces the expression of tyrosinase and several stress-responsive proteins, including NQO1 and p53. Tyrosinase oxidizes quercetin (red arrow) into an o-quinone and other reactive compounds that induce NQO1 and p53. NQO1 stabilizes p53 and can recycle activated quercetin back into the parent compound. Expression of p53 can also stimulate α-MSH activity completing a cyclical response to quercetin exposure. Open arrows indicate biochemical reactions. Closed arrows represent induction/stimulus.

Possible Homo sapiens genes, matched automatically to the figure's text: ADCY6, ADCY7, ADCY3, ADCY1, ADCY2, CREB3L4, ADCY8, ADCY9, CREM, CREB3L3, ATF1, ATF2, CREB3L2, PRKACB, PRKACG, ADCY5, CREB1, PRKAR1A, PRKAR1B, PRKAR2A, PRKAR2B, POMC, PRKACA, ADCY4, ADCY10, STAMBP, TP53, CREB3L1, CREB3, MC1R, CREB5
